Kcnh2 (MGI:MGI:1341722)
GO-CAM causal activity model. Organism: Mus musculus.

Annotated activities:
- Kcnh2 has inward rectifier potassium channel activity [direct assay: PMID 9351462]
- Kcnh2 acts causally upstream of or within regulation of heart rate by cardiac conduction (occurs in heart ventricle) [direct assay: PMID 10843886]
- Kcnh2 acts causally upstream of or within regulation of ventricular cardiac muscle cell membrane repolarization [direct assay: PMID 10843886]
- Kcnh2 acts causally upstream of or within regulation of heart rate by cardiac conduction [sequence orthology: GO_REF:0000008]
- Kcnh2 acts causally upstream of or within potassium ion transmembrane transport [direct assay: PMID 9351462]
- Kcnh2 acts causally upstream of or within regulation of membrane potential [direct assay: PMID 9351446]
- Kcnh2 has voltage-gated potassium channel activity [direct assay: PMID 9351446]
Other statements:
- Kcnh2 (located in cytoplasm (part of 1-cell stage embryo)) [direct assay: PMID 14668215]
- Kcnh2 (located in cytoplasm (part of 2-cell stage embryo)) [direct assay: PMID 14668215]
- Kcnh2 (located in nuclear envelope (part of 1-cell stage embryo)) [direct assay: PMID 14668215]
- Kcnh2 (located in nuclear envelope (part of 2-cell stage embryo)) [direct assay: PMID 14668215]
- Kcnh2 (located in plasma membrane (part of 2-cell stage embryo)) [direct assay: PMID 14668215]
- Kcnh2 (located in plasma membrane (part of 4-8 cell stage embryo)) [direct assay: PMID 14668215]